Target: MAPKAP1
Organism: Homo sapiens
Identifier: Q9BPZ7
Protein name: Target of rapamycin complex 2 subunit MAPKAP1

Regulation collected from pathway and interaction resources:
RPS6KB1 (Ribosomal protein S6 kinase beta-1) inhibits MAPKAP1 [ACSN, REACH, SIGNOR, Sparser; PMID 11108711, 12713446, 15905173, 16286006, 17052453, 17053147, 18423201, 19339977, 19720745, 20647036, 20832730, 21233202, 24856037, 25242279, 25596749, 25610711, 25738366, 26779402, 30510618, 32899613, 33544134, 33572326, 24161930]
MTOR (Serine/threonine-protein kinase mTOR) acts on MAPKAP1 [HINT, InnateDB, PhosphoSite, REACH, Sparser, Wang, iPTMnet; PMID 16919458, 16962653, 17277771, 17461779, 18030348, 18566586, 18566587, 18570873, 19875983, 21045808, 21376236, 24365180, 29567957, 17043309, 18614546, 23928304, 25738366, 26779402]
AKT1 (RAC-alpha serine/threonine-protein kinase) activates MAPKAP1 [HINT, InnateDB, IntAct, PhosphoSite, SIGNOR, Sparser, iPTMnet; PMID 16962653, 18566586, 21177249, 24670654, 28264193, 35512704, 33544134, 26235620]
PRKCA (Protein kinase C alpha type) acts on MAPKAP1 [ACSN, PhosphoSite; PMID 18851840, 20027184, 21474067]
TSC2 (Tuberin) activates MAPKAP1 [InnateDB, REACH, Wang; PMID 18411301, 29497474]
TSC1 (Hamartin) activates MAPKAP1 [InnateDB, Wang; PMID 18411301]
Signalling regulators without a cited paper, each activates MAPKAP1: FRK, RPS6KA2 [Wang]
FOXA1 (Hepatocyte nuclear factor 3-alpha) regulates transcription of MAPKAP1 [PAZAR, ReMap, DoRothEA confidence B; PMID 21572391]
Phosphorylation at Thr86 by AKT1 [PhosphoSite, SIGNOR, Sparser; PMID 33544134, 26235620]
Phosphorylation at Ser128 by PRKCA [PhosphoSite]
Phosphorylation at Ser260 by MTOR [PhosphoSite, REACH, Sparser; PMID 23928304, 25738366, 26779402]
Binding partners, no direction known: CDC42EP1 [HPRD, InnateDB, SPIKE; PMID 16189514]; MLST8 [HINT, InnateDB, Wang; PMID 17461779, 29567957, 33158864, 34519268, 35926713, 16919458]; PRR5 [InnateDB, Wang; PMID 17461779]; RICTOR [HINT, InnateDB, KEGG, Lit-BM-17, Wang; PMID 17461779, 18505677, 18566587, 19875983, 21045808, 21343617, 21376236, 29567957, 33158864, 34519268, 35271311, 35926713, 16919458, 16962653, 17599906, 18030348, 18566586, 18614546, 18925875, 17043309, 18570873, 20832730, 21177249, 22084251]; YWHAG [HINT, HPRD, IntAct, SPIKE; PMID 17353931, 33961781, 35271311, 36931259, 15324660, 17145710]

Intercellular roles and location: intracellular, plasma membrane